Wnt signaling pathway enriched in KEGG
Biomarker exploration of microRNA-203 as a promising substrate for predicting poor survival outcome in colorectal cancer. Qiliang Peng, et al. BMC Cancer. 2020;20:1003. PMC7559172, F7

The Wnt signaling pathway enriched in KEGG. Objects with pentagrams are acting locus by mapped gene. The Wnt pathway was generated by KEGG database. KEGG, Kyoto Encyclopedia of Genes and Genomes

Automatic matches of the figure's words to Homo sapiens gene names (unchecked): NLK, NOTUM, CER1, CTNNB1, APC, SMAD4, SMAD3, BAMBI, SOST, SKP1, CUL1, SIAH1, STOM, DAAM1, RHOA, ROCK2, INVS, RYK
